Ortholog: collagen type XIII alpha
KEGG ortholog K16617
Symbol: COL13A

[Pathways]
  Protein digestion and absorption (map04974)

[Diseases]
  Congenital myasthenic syndrome (H00770)

[Functional classification]
  KEGG Orthology (KO) > Brite Hierarchies > Protein families: signaling and cellular processes > Glycosaminoglycan binding proteins
  Glycosaminoglycan binding proteins > Heparan sulfate / Heparin > Extracellular matrix molecules

[Genes in model organisms]
  Homo sapiens (human): COL13A1
  Mus musculus (house mouse): Col13a1
  Rattus norvegicus (rat): Col13a1
  Danio rerio (zebrafish): col13a1

[Cross-references]
  GO: 0030020

[References]
  Heikkinen A et al. Collagen XIII: a type II transmembrane protein with relevance to musculoskeletal tissues, microvessels and inflammation. Int J Biochem Cell Biol 44:714-7 (2012) doi:10.1016/j.biocel.2012.01.024
  Sandberg-Lall M et al. Type XIII collagen is widely expressed in the adult and developing human eye and accentuated in the ciliary muscle, the optic nerve and the neural retina. Exp Eye Res 70:401-10 (2000) doi:10.1006/exer.1998.0826
